# ERYTHRODERMA, CONGENITAL, WITH PALMOPLANTAR KERATODERMA, HYPOTRICHOSIS, AND HYPER-IgE
Organism: Homo sapiens
Source: DisGeNet, disease

Members (2):
1. DSG1, DSP